MNXR171793: tryprostatin B synthase

Reaction: diphosphate (MNXM11) + (S)-3-{[2-(1,1-dimethylallyl)-indol-3-yl]methyl}-6,7,8,8a-tetrahydropyrrolo[1,2-a]pyrazin-1-one (MNXM748058) = dimethylallyl diphosphate (MNXM132) + (S)-3-(indol-3-ylmethyl)-6,7,8,8a-tetrahydropyrrolo[1,2-a]pyrazin-1-one (MNXM748056)
Mass and charge balanced.
Compounds:
- diphosphate (MNXM11; chebi:33019), HO7P2, charge -3, SMILES [H]OP(=O)([O-])OP(=O)([O-])[O-]
- (S)-3-{[2-(1,1-dimethylallyl)-indol-3-yl]methyl}-6,7,8,8a-tetrahydropyrrolo[1,2-a]pyrazin-1-one (MNXM748058; chebi:145655), C21H25N3O, charge 0, SMILES C=CC(C)(C)C1=C(CC2=CN3CCC[C@H]3C(=O)N2)C2=C(C=CC=C2)N1
- dimethylallyl diphosphate (MNXM132; chebi:57623), C5H9O7P2, charge -3, SMILES CC(C)=CCOP(=O)([O-])OP(=O)([O-])[O-]
- (S)-3-(indol-3-ylmethyl)-6,7,8,8a-tetrahydropyrrolo[1,2-a]pyrazin-1-one (MNXM748056; chebi:145652), C16H17N3O, charge 0, SMILES O=C1NC(CC2=CNC3=C2C=CC=C3)=CN2CCC[C@@H]12
EC numbers: 2.5.1.106 (tryprostatin B synthase)

The same reaction in each source database:
- MetaCyc RXN-22948: (S)-3-(indol-3-ylmethyl)-6,7,8,8a-tetrahydropyrrolo[1,2-a]pyrazin-1-one + prenyl diphosphate => (S)-3-{[2-(1,1-dimethylallyl)-indol-3-yl]methyl}-6,7,8,8a-tetrahydropyrrolo[1,2-a]pyrazin-1-one + diphosphate
- Rhea 62288: (S)-3-(indol-3-ylmethyl)-6,7,8,8a-tetrahydropyrrolo[1,2-a]pyrazin-1-one + dimethylallyl diphosphate = (S)-3-{[2-(1,1-dimethylallyl)-indol-3-yl]methyl}-6,7,8,8a-tetrahydropyrrolo[1,2-a]pyrazin-1-one + diphosphate
